Organism: Fusarium culmorum CBS 110262
Core enzymes: TC (Tri5)

Genes, in cluster order
- Tri8 (ANO39631.1; 432 aa, -): esterase Tri8
- Tri3 (ANO39627.1; 511 aa, +): acetyltransferase Tri3
- Tri4 (ANO39629.1; 520 aa, -): cytochrome P450 monooxygenase Tri4
- Tri6 (ANO39634.1; 218 aa, +): transcription factor Tri6
- Tri5 (ANO39632.1; 375 aa, +): terpene synthase Tri5
- Tri10 (ANO39630.1; 420 aa, +): transcription factor Tri10
- Tri9 (ANO39635.1; 43 aa, -): hypothetical protein Tri9
- Tri11 (ANO39628.1; 492 aa, -): cytochrome P450 monooxygenase Tri11
- Tri12 (ANO39626.1; 598 aa, -): major facilitator superfamily transporter Tri12
- Tri14 (ANO39633.1; 371 aa, +): hypothetical protein Tri14

References: PMID 28229023, doi:10.7717/peerj.2992

The cluster makes trichothecene (FunBGCs FBGC00098).